MNXR167300: reaction in the MetaNetX namespace

Reaction: CoA (MNXM727276) + 1-(9Z)-octadecenoyl-2-(9Z,12Z)-octadecadienoyl-sn-glycero-3-phosphocholine (MNXM7973) = 1-(9Z-octadecenoyl)-sn-glycero-3-phosphocholine (MNXM728252) + (9Z,12Z)-octadecadienoyl-CoA (MNXM735506)
Mass and charge balanced.
Compounds:
- CoA (MNXM727276; chebi:57287), C21H32N7O16P3S, charge -4, SMILES CC(C)(COP(=O)([O-])OP(=O)([O-])OC[C@H]1O[C@@H](N2C=NC3=C2N=CN=C3N)[C@H](O)[C@@H]1OP(=O)([O-])[O-])[C@@H](O)C(=O)NCCC(=O)NCCS
- 1-(9Z)-octadecenoyl-2-(9Z,12Z)-octadecadienoyl-sn-glycero-3-phosphocholine (MNXM7973; chebi:74670), C44H82NO8P, charge 0, SMILES CCCCC/C=C\C/C=C\CCCCCCCC(=O)O[C@H](COC(=O)CCCCCCC/C=C\CCCCCCCC)COP(=O)([O-])OCC[N+](C)(C)C
- 1-(9Z-octadecenoyl)-sn-glycero-3-phosphocholine (MNXM728252; chebi:28610), C26H52NO7P, charge 0, SMILES CCCCCCCC/C=C\CCCCCCCC(=O)OC[C@@H](O)COP(=O)([O-])OCC[N+](C)(C)C
- (9Z,12Z)-octadecadienoyl-CoA (MNXM735506; chebi:57383), C39H62N7O17P3S, charge -4, SMILES CCCCC/C=C\C/C=C\CCCCCCCC(=O)SCCNC(=O)CCNC(=O)[C@H](O)C(C)(C)COP(=O)([O-])OP(=O)([O-])OC[C@H]1O[C@@H](N2C=NC3=C2N=CN=C3N)[C@H](O)[C@@H]1OP(=O)([O-])[O-]

The same reaction in each source database:
- Rhea 37391: 1-(9Z-octadecenoyl)-sn-glycero-3-phosphocholine + (9Z,12Z)-octadecadienoyl-CoA = 1-(9Z)-octadecenoyl-2-(9Z,12Z)-octadecadienoyl-sn-glycero-3-phosphocholine + CoA
